PXMP4 (Homo sapiens): relations recorded in Comparative Toxicogenomics Database
Gene-to-gene relations here were derived automatically, often by joining two papers through a shared chemical. They need not mean that one gene acts on the other.

PXMP4 has its expression controlled by INS [PMID 28628672]; NOG [PMID 27188386]; PPARA [PMID 19710929].
PXMP4 is affected by (-)-epigallocatechin 3-gallate [PMID 22079256]; 2,3,7,8-tetrachlorodibenzodioxine [PMID 29704546]; 3-isobutyl-1-methyl-7H-xanthine [PMID 28628672]; CGP 52608 [PMID 28238834]; CH-223191 [PMID 29704546]; N(alpha)-methyl-L-tryptophan [PMID 31054353]; S-(1,2-dichlorovinyl)-L-cysteine [PMID 35811015]; acrylamide [PMID 32763439]; aflatoxin B1 [PMID 22100608]; aristolochic acid A [PMID 33212167]; arsenite(3-) [PMID 23974009]; benzo[a]pyrene [PMID 27901495]; bisphenol A [PMID 28628672]; butanal [PMID 26079696]; cisplatin [PMID 27594783]; dexamethasone [PMID 28628672]; dorsomorphin [PMID 27188386]; indometacin [PMID 28628672]; isotretinoin [PMID 20436886]; lipopolysaccharide [PMID 35811015]; menadione [PMID 20044591]; methotrexate [PMID 24449571]; methylmercury chloride [PMID 28001369]; nickel atom [PMID 24768652, 25583101]; pentanal [PMID 26079696].
PXMP4 is affected by perfluorononanoic acid [PMID 32588087]; phenylmercury acetate [PMID 26272509, 27188386]; pinosylvin [PMID 23333577]; pirinixic acid [PMID 19710929]; potassium chromate [PMID 22079256]; sodium arsenite [PMID 17879257]; sunitinib [PMID 31533062]; thimerosal [PMID 27188386].
PXMP4 is in a complex with RORA.